Short‐chain acyl‐PTMs play a vital role in cancer progression by regulating protein stability, enzyme activity, and protein nuclear localization
Short‐chain acyl post‐translational modifications in cancers: Mechanisms, roles, and therapeutic implications. Ting Wu, et al. Cancer Commun (Lond). 2025 Oct;45(10). PMC12531430, F5

Short‐chain acyl‐PTMs play a vital role in cancer progression by regulating protein stability, enzyme activity, and protein nuclear localization. (A) Short‐chain acyl‐PTMs can affect the stability of essential proteins involved in tumor progression. Lactylation inhibits protein degradation processes, while succinylation and 2‐hydroxyisobutyrylation exert dual effects on protein stability, either stabilizing or promoting degradation. (B) Short‐chain acyl‐PTMs regulate the enzyme activity through addition of acyl groups (such as succinyl, crotonyl, and lactyl) to key sites in the enzymatic activity center to increase or reduce enzyme activity. (C) Short‐chain acyl‐PTMs, including succinylation, crotonylation, malonylation, and lactylation, can facilitate the nuclear localization of proteins, thereby promoting tumor initiation and progression. The modified proteins, modification sites, and induced biological effects have been shown in the same color font. PTMs labeled with dotted lines indicate the removal of the modification. The “OFF” in red font refers decrease of protein degradation or enzyme activity following acylation modification, while the “ON” in red font refers increase of protein degradation or enzyme activity. Abbreviations: AARS1/2, alanyl‐tRNA synthetase 1/2; ac4C, N4‐acetylcytidine; ACOX2, acyl‐CoA oxidase 2; AK2, adenylate kinase 2; Akt, protein kinase B; ALDH1A1, aldehyde dehydrogenase 1 family member A1; ATG14L, autophagy related 14; CCNE2, cyclin E2; COX‐2, cyclooxygenase 2; Cr, crotonyl group; CTGF, connective tissue growth factor; CYP61, cytochrome P450 61; DCBLD1, discoidin, CUB And LCCL domain‐containing 1; ENO1, alpha‐enolase; FBN1, fibrillin‐1; FDX1, ferredoxin 1; G6PD, glucose‐6‐phosphate dehydrogenase; HDAC2/3, histone deacetylase 2/3; Hib, 2‐hydroxyisobutyryl group; HPV16, human papillomavirus 16; La, lactyl group; LACTB, beta‐lactamase‐like protein; LDHA, lactate dehydrogenase A; Ma, malonyl; Me, methyl group; ME2:malic enzyme 2; METTL16, methyltransferase‐like protein 16; MFF, mitochondrial fission factor; MMP2, matrix metallopeptidase 2; MTHFD1, methylenetetrahydrofolate dehydrogenase 1; NAD+, nicotinamide adenine dinucleotide; NADPH, nicotinamide adenine dinucleotide phosphate; NAT10, N‐acetyltransferase 10; NMNAT1, nicotinamide mononucleotide adenylyltransferase 1; NOTCH3, Notch receptor 3; NUSAP1, nuclear and spindle‐associated protein 1; OXCT1, 3‐oxoacid CoA‐transferase 1; P, phosphate group; p300, E1A binding protein P300; P85α, phosphatidylinositol 3‐kinase reregulatory subunit 1; PI3K, phosphoinositide 3‐kinase; PPP, pentose phosphate pathway; PRKACA, protein kinase cAMP‐dependent catalytic‐alpha; PRMT5, protein arginine methyltransferase 5; R5P, ribose 5‐phosphate; RA, retinoic acid; RXRα, retinoid X receptor‐alpha; SEPT2, Septin2; SHMT2, serine hydroxymethyltransferase‐2; SIRT5, sirtuin 5; SIRT7, sirtuin 7; SREBP1a, sterol regulatory‐element binding protein 1a; Suc, succinyl group; TCA, tricarboxylic acid; TEAD1, TEA domain transcription factor 1; TFAM, mitochondrial transcription factor A; TGF‐β1, transforming growth factor‐β1; TIP60, Tat‐interacting protein of 60 kDa; TKT, transketolase; Ub, ubiquitin; UVRAG, UV radiation resistance‐associated gene protein; VPS34, vacuolar protein sorting 34; YAP, Yes‐associated protein

Text mining of the figure suggests these Homo sapiens genes: NUSAP1, DCBLD1, SHMT2, TEAD1, CCNE2, PRKACA, METTL16
